Type: synthetic organic, approved drug

Targets:
fibroblast growth factor receptor 1 [FGFR1] (inhibitor, inhibition; pIC50 7.2; human; PMID 18559524)
fibroblast growth factor receptor 2 [FGFR2] (inhibitor, inhibition; pIC50 7.4; human; PMID 18559524)
fibroblast growth factor receptor 3 [FGFR3] (inhibitor, inhibition; pIC50 7.0; human; PMID 18559524)
fibroblast growth factor receptor 4 [FGFR4] (inhibitor, inhibition; pIC50 6.2; human; PMID 18559524)
fms related receptor tyrosine kinase 1 [FLT1] (inhibitor, inhibition; pIC50 7.5; human; PMID 18559524)
fms related receptor tyrosine kinase 4 [FLT4] (inhibitor, inhibition; pIC50 7.9; human; PMID 18559524)
kinase insert domain receptor [KDR] (inhibitor, inhibition; pIC50 7.7; human; PMID 18559524)
large tumor suppressor kinase 1 [LATS1] (inhibitor, inhibition; pKd 5.0; human; PMID 29191878)
platelet derived growth factor receptor alpha [PDGFRA] (inhibitor, inhibition; pIC50 7.2; human; PMID 18559524)
platelet derived growth factor receptor beta [PDGFRB] (inhibitor, inhibition; pIC50 7.2; human; PMID 18559524)

Ligand: nintedanib